Reaction: Fe(2+) (MNXM1370983) + Outer Membrane Cytochrome c type oxidized (high potential) (MNXM146425) = Fe(3+) (MNXM1370984) + Outer Membrane Cytochrome c reduced (high potential) (MNXM146424)
Not balanced or not checked.
Compounds:
- Fe(2+) (MNXM1370983; chebi:29033), Fe, charge 2, SMILES [Fe+2]
- Outer Membrane Cytochrome c type oxidized (high potential) (MNXM146425; biggM:omcho)
- Fe(3+) (MNXM1370984; chebi:29034), Fe, charge 3, SMILES [Fe+3]
- Outer Membrane Cytochrome c reduced (high potential) (MNXM146424; biggM:omchr)

The same reaction in each source database:
- BiGG: Fe2+ mitochondria + Outer Membrane Cytochrome c type oxidized (high potential) = Iron (Fe3+) + Outer Membrane Cytochrome c reduced (high potential)

Names: Fe (III) Reductase: G sulfurreducens

Source identifiers: BiGG FERCYT
MetaNetX MNXR99559
